RHEA:17449: flaviolin linalyltransferase

Enzyme classification: EC 2.5.1.123, flaviolin linalyltransferase
Equation: flaviolin + (2E)-geranyl diphosphate = 3-linalylflaviolin + diphosphate
Left side:
- flaviolin [flaviolin-2-olate]: CHEBI:58696; formula C10H5O5, charge -1; SMILES O=C1C([O-])=CC(=O)c2c(O)cc(O)cc21
- (2E)-geranyl diphosphate [geranyl diphosphate(3−)]: CHEBI:58057; formula C10H17O7P2, charge -3; SMILES CC(C)=CCC/C(C)=C/COP(=O)([O-])OP(=O)([O-])[O-]
Right side:
- 3-linalylflaviolin [3-linalylflaviolin-2-olate]: CHEBI:78347; formula C20H21O5, charge -1; SMILES C=CC(C)(CCC=C(C)C)C1=C([O-])C(=O)c2cc(O)cc(O)c2C1=O
- diphosphate [diphosphate(3−)]: CHEBI:33019; formula HO7P2, charge -3; SMILES O=P([O-])([O-])OP(=O)([O-])O
Reaction SMILES (left to right): O=C1C=C([O-])C(=O)C2=C1C(O)=CC(O)=C2.CC(C)=CCC/C(C)=C/COP(=O)([O-])OP(=O)([O-])[O-]>>C=CC(C)(CCC=C(C)C)C1=C([O-])C(=O)C2=C(C1=O)C(O)=CC(O)=C2.O=P([O-])([O-])OP(=O)([O-])O
Status: approved, chemically balanced.
Cross-references: MetaCyc RXN-15421

Enzymes curated in Swiss-Prot (1 proteins, 1 organisms):
- Streptomyces virginiae (Streptomyces cinnamonensis): fnq26, Flaviolin linalyltransferase (A2AXG5; experimental; PMID:17543953)

Literature: PMID:17543953
